MNXR105344: Formation of Homocarnosine

Reaction: L-histidine (MNXM1107769) + 4-aminobutanoate (MNXM192) + ATP (MNXM3) = diphosphate (MNXM11) + H(+) (MNXM1) + L-homocarnosine (MNXM56612) + AMP (MNXM728294)
Mass and charge balanced.
EC numbers: 6.3.2.11 (carnosine synthase)

The same reaction in each source database:
- BiGG HMCARNc (Formation of Homocarnosine): AMP C10H12N5O7P + H+ + Diphosphate + Homocarnosine = 4-Aminobutanoate + ATP C10H12N5O13P3 + L-Histidine
- BiGG r0465 (L-Histidine:4-aminobutanoate ligase (AMP-forming) Urea cycle and metabolism of amino groups): AMP C10H12N5O7P + H+ + Diphosphate + Homocarnosine = 4-Aminobutanoate + ATP C10H12N5O13P3 + L-Histidine
- BiGG r0465_1 (L-Histidine:4-Aminobutanoate Ligase (AMP-Forming)): AMP C10H12N5O7P + 2 H+ + Diphosphate + Homocarnosine = 4-Aminobutanoate + ATP C10H12N5O13P3 + L-Histidine
- SABIO-RK 2031: ATP + L-Histidine + 4-Aminobutanoate = Diphosphate + AMP + Homocarnosine
- ModelSEED rxn01463 (L-histidine:4-aminobutanoate ligase (AMP-forming); L-Histidine:4-aminobutanoate ligase (AMP-forming); R01991): ATP + L-Histidine + GABA = PPi + AMP + 2 H+ + Homocarnosine
- VMH HMCARNc: ATP + 4-Aminobutanoate + L-histidine => h + AMP + Diphosphate + Homocarnosine
- VMH r0465: ATP + 4-Aminobutanoate + L-histidine => 2 h + AMP + Diphosphate + Homocarnosine
